Isocitrate dehydrogenase [NAD] subunit gamma, mitochondrial (gene IDH3G, UniProt P51553, HMDBP00900, locus Xq28); also called Isocitric dehydrogenase subunit gamma, NAD(+)-specific ICDH subunit gamma

Organism: Homo sapiens
Location: Mitochondrion
General function: Involved in magnesium ion binding
Domains: Iso_dh (PF00180)

Reactions
reaction R00709 (experimental data)

Pathways
2-ketoglutarate dehydrogenase complex deficiency (SMP00549); 2-Oxocarboxylic acid metabolism (map01210); Citrate cycle (TCA cycle) (map00020); Citric Acid Cycle (SMP00057); Congenital lactic acidosis (SMP00546); Fumarase deficiency (SMP00547); Glutaminolysis and Cancer (SMP02298); Mitochondrial complex II deficiency (SMP00548); Pyruvate dehydrogenase deficiency (E2) (SMP00551); Pyruvate dehydrogenase deficiency (E3) (SMP00550); The oncogenic action of 2-hydroxyglutarate (SMP02291); The oncogenic action of D-2-hydroxyglutarate in  Hydroxygluaricaciduria (SMP02359); The Oncogenic Action of Fumarate (SMP02295); The oncogenic action of L-2-hydroxyglutarate in  Hydroxygluaricaciduria (SMP02358); The Oncogenic Action of Succinate (SMP02292); Warburg Effect (SMP00654)

Associated metabolites
Magnesium; Manganese; NAD; NADH; Isocitric acid; Oxoglutaric acid; Carbon dioxide; Hydrogen Ion

Gene Ontology
Biological process: 2-oxoglutarate metabolic process; tricarboxylic acid cycle; isocitrate metabolic process; carbohydrate metabolic process; NADH metabolic process; negative regulation of growth
Cellular component: mitochondrial matrix; nucleolus
Component: organelle; membrane-bounded organelle; intracellular membrane-bounded organelle; mitochondrion
Function: cation binding; metal ion binding; binding; nucleotide binding; catalytic activity; magnesium ion binding; oxidoreductase activity; nad or nadh binding; isocitrate dehydrogenase activity; oxidoreductase activity, acting on ch-oh group of donors; isocitrate dehydrogenase (nad+) activity; ion binding; oxidoreductase activity, acting on the ch-oh group of donors, nad or nadp as acceptor
Molecular function: isocitrate dehydrogenase (NAD+) activity; NAD binding; magnesium ion binding; ATP binding
Process: cellular metabolic process; oxidation reduction; cofactor metabolic process; coenzyme metabolic process; metabolic process; acetyl-coa metabolic process; acetyl-coa catabolic process; tricarboxylic acid cycle

References
PMID 15489334, PMID 9286695, PMID 10601238, PMID 11256614